Gbgt1 (Globoside alpha-1,3-N-acetylgalactosaminyltransferase 1, Q8VI38), Mus musculus

Lipid metabolism enzyme curated in SwissLipids (SLP:000001914). Curated reactions: 1.

- 1 UDP-N-acetyl-alpha-D-galactosamine + 1 N-acetyl-beta-D-galactosaminyl-(1->3)-alpha-D-galactosyl-(1->4)-beta-D-galactosyl-(1->4)-beta-D-glucosyl-(11')-ceramide => 1 N-acetyl-alpha-D-galactosaminyl-(1->3)-N-acetyl-beta-D-galactosaminyl-(1->3)-alpha-D-galactosyl-(1->4)-beta-D-galactosyl-(1->4)-beta-D-glucosyl-(11')-ceramide + 1 UDP + 1 H+ [RHEA:56569]